# hsa-miR-8083

Organism: Mus musculus
Source: miRTarBase
Content: experimentally tested microRNA to target interactions; genes are those of the organism named

Weak evidence from HITS-CLIP聽, PMID 24038734 (1):
- Wars1 (tryptophanyl-tRNA synthetase1)
